Organism: Homo sapiens
Type: enzyme
EC: 2.7.10.1
Location: Membrane; Single-pass type I membrane protein
General function: Involved in protein kinase activity
Specific function: Tyrosine-protein kinase receptor which may be involved in the early formation of the chondrocytes. It seems to be required for cartilage and growth plate development. Phosphorylates YWHAB, leading to induction of osteogenesis and bone formation
Domains: Pkinase_Tyr (PF07714), I-set (PF07679), Fz (PF01392), Kringle (PF00051)

## Associated metabolites
Adenosine triphosphate; ADP

## Gene Ontology
Component: integral to plasma membrane; integral to membrane; intrinsic to membrane; membrane part; cell part
Function: transmembrane receptor protein tyrosine kinase activity; protein tyrosine kinase activity; protein kinase activity; protein binding; atp binding; adenyl ribonucleotide binding; purine nucleoside binding; binding; catalytic activity; transferase activity; adenyl nucleotide binding; nucleoside binding; kinase activity; transferase activity, transferring phosphorus-containing groups
Process: protein amino acid phosphorylation; transmembrane receptor protein tyrosine kinase signaling pathway; enzyme linked receptor protein signaling pathway; metabolic process; cellular metabolic process; phosphorylation; cell surface receptor linked signaling pathway; signaling pathway; signaling; phosphorus metabolic process; phosphate metabolic process

## References
PMID 17525332, PMID 15164053, PMID 17344846, PMID 1334494, PMID 10700182, PMID 10986040, PMID 14752058, PMID 17717073, PMID 10932186, PMID 10932187, PMID 11062486

Protein: Tyrosine-protein kinase transmembrane receptor ROR2 (gene ROR2, UniProt Q01974, HMDBP01178, locus 9q22); also called Neurotrophic tyrosine kinase, receptor-related 2